MNXR157061: Exchange of ProCys

Reaction: Prolyl-Cysteine [side 1] = Prolyl-Cysteine [side 2]
Mass and charge balanced. Transport between compartments.
Compounds:
- Prolyl-Cysteine (MNXM744851; biggM:procys), C8H14N2O3S, charge 0, SMILES O=C(N[C@@H](CS)C(=O)O)C1CCCN1

The same reaction in each source database:
- BiGG EX_procys_e (Exchange of ProCys): Prolyl-Cysteine [model boundary] = Prolyl-Cysteine [extracellular]
